Dipeptides
Mus musculus, Comparative Toxicogenomics Database, MeSH D004151

Interactions in context:
- SLC15A2 protein results in increased transport of Dipeptides (PMID 16041713)
